CRHR2 (Homo sapiens): relations recorded in Comparative Toxicogenomics Database
Gene-to-gene relations here were derived automatically, often by joining two papers through a shared chemical. They need not mean that one gene acts on the other.

CRHR2 is affected by 2,3,7,8-tetrachlorodibenzodioxine [PMID 20558275, 21296121, 33387578]; Arsenic [PMID 25304211]; CGP 52608 [PMID 28238834]; Resveratrol [PMID 23557933]; S-(1,2-dichlorovinyl)-L-cysteine [PMID 35811015]; astressin; atrazine [PMID 22378314]; benzo[a]pyrene [PMID 27901495]; endocannabinoid [PMID 30102254]; silicon dioxide [PMID 25895662].
CRHR2 is in a complex with RORA.